D-Alanine metabolism /// Peptidoglycan biosynthesis in an organism that the file does not name
Subsystem of OptFlux repository model iCM925, a genome-scale metabolic model of an organism that the file does not name. It holds 1 reaction and 1 gene.

1. ALAALA
   2 ala-D + atp → adp + alaala + h + pi  (cytoplasm)
   Genes: Cbei_0581